SynGO synapse annotation of Crh
GO-CAM causal activity model. Organism: Rattus norvegicus.
Rationale: Figure 6: electron microscopy showed CRF (gene CRH, Corticotropin-releasing hormone, aka. Corticotropin-releasing factor) and its receptor CRFr (gene CRHR1) localized to synapses. Within presynaptic terminals, CRF/CRH was mostly localized to dense core vesicles. "Reversal of the markers using immunogold for CRF and immunoperoxidase for detection of CRFr showed less extensive coexpression. This may reflect the limited immunogold penetration in large dense core vesicles (dcv's), the organelles most commonly showing CRF immunoperoxidase reaction product in axon terminals.". Experimental description: Results, Figure 6 legend: "Immunogold labeling for CRFr and CRF-immunoperoxidase reaction product in dendrites (A,B) and somata (C,D) in rat CeL In"
Gene products: Crh

Annotated activities:
1. activity of Crh [electron microscopy, immunodetection assay: PMID 19003957]
   occurs in: neuronal dense core vesicle lumen [PMID 19003957]